Rubisco shunt (MetaCyc pathway; reactions matched in BKMS-react)

1. 2-phospho-D-glycerate = 3-phospho-D-glycerate
   enzyme: phosphoglycerate mutase (2,3-diphosphoglycerate-dependent) (EC 5.4.2.11) [Homo sapiens PGAM1, PGAM2, PGAM4, BPGM; Mus musculus Pgam1, Pgam2, Bpgm; Saccharomyces cerevisiae S288C GPM1, GPM2, GPM3; Escherichia coli K-12 gpmA; Arabidopsis thaliana gpmA1, gpmA2]; phosphoglycerate mutase (2,3-diphosphoglycerate-independent) (EC 5.4.2.12) [Escherichia coli K-12 gpmI; Arabidopsis thaliana PGM1, PGM2; Bacillus subtilis subsp. subtilis str. 168 gpmI]
   note: natural substrates
   ids: KEGG R01518; MetaCyc 3PGAREARR-RXN,RXN-15513; SABIO-RK 7641; BRENDA BR17
2. 2-phospho-D-glycerate = phosphoenolpyruvate + H2O
   enzyme: phosphopyruvate hydratase (EC 4.2.1.11) [Homo sapiens ENO4, ENO1, ENO3, ENO2; Mus musculus Eno4, Eno1, Eno3, Eno2; Saccharomyces cerevisiae S288C ENO1, ENO2, ERR1, ERR2, ERR3; Escherichia coli K-12 eno; Arabidopsis thaliana ENO1, ENO2, ENO3; Bacillus subtilis subsp. subtilis str. 168 eno]
   note: natural substrates
   ids: KEGG R00658; MetaCyc 2PGADEHYDRAT-RXN; SABIO-RK 8; BRENDA BR3384
3. sedoheptulose 7-phosphate + D-glyceraldehyde 3-phosphate = D-ribose 5-phosphate + D-xylulose 5-phosphate
   enzyme: transketolase (EC 2.2.1.1) [Homo sapiens TKTL1, TKTL2, TKT; Mus musculus Tktl1, Tktl2, Tkt; Saccharomyces cerevisiae S288C TKL1, TKL2; Escherichia coli K-12 tktA, tktB; Arabidopsis thaliana TKL-1, TKL-2; Bacillus subtilis subsp. subtilis str. 168 tkt]; formaldehyde transketolase (EC 2.2.1.3)
   note: TPP-dependent enzyme (see R06863+R06861); natural substrates
   ids: KEGG R01641; MetaCyc 1TRANSKETO-RXN; BRENDA BR43957,BS320211
4. sedoheptulose 7-phosphate + D-glyceraldehyde 3-phosphate = D-erythrose 4-phosphate + D-fructose 6-phosphate
   enzyme: transketolase (EC 2.2.1.1) [Homo sapiens TKTL1, TKTL2, TKT; Mus musculus Tktl1, Tktl2, Tkt; Saccharomyces cerevisiae S288C TKL1, TKL2; Escherichia coli K-12 tktA, tktB; Arabidopsis thaliana TKL-1, TKL-2; Bacillus subtilis subsp. subtilis str. 168 tkt]; transaldolase (EC 2.2.1.2) [Homo sapiens TALDO1; Mus musculus Taldo1; Saccharomyces cerevisiae S288C TAL1, NQM1; Escherichia coli K-12 talA, talB; Bacillus subtilis subsp. subtilis str. 168 tal]
   note: natural substrates
   ids: KEGG R01827,R08575; MetaCyc TRANSALDOL-RXN; SABIO-RK 8744; BRENDA BR43958,BS409136
5. ATP + pyruvate = ADP + phosphoenolpyruvate
   enzyme: pyruvate kinase (EC 2.7.1.40) [Homo sapiens PKM, PKLR; Mus musculus Pkm, Pklr; Saccharomyces cerevisiae S288C CDC19, PYK2; Escherichia coli K-12 pykF, pykA; Arabidopsis thaliana At4g26390, PKP1, PKP2, PKP3, PKP4; Bacillus subtilis subsp. subtilis str. 168 pyk]
   note: natural substrates
   ids: KEGG R00200; MetaCyc PEPDEPHOS-RXN; SABIO-RK 9; BRENDA BR47778
6. 2 3-phospho-D-glycerate + 2 H+ = D-ribulose 1,5-bisphosphate + CO2 + H2O
   enzyme: ribulose-bisphosphate carboxylase (EC 4.1.1.39) [Arabidopsis thaliana rbcL]
   note: multi-step reaction (isomerization, carboxylation, hydration and cleavage); natural substrates, multi-step reaction
   ids: KEGG R00024; MetaCyc RIBULOSE-BISPHOSPHATE-CARBOXYLASE-RXN; SABIO-RK 9130; BRENDA BR297
7. D-Ribose 5-phosphate = D-ribulose 5-phosphate
   enzyme: ribose-5-phosphate isomerase (EC 5.3.1.6) [Homo sapiens RPIA; Mus musculus Rpia; Saccharomyces cerevisiae S288C RKI1; Escherichia coli K-12 rpiA, rpiB; Arabidopsis thaliana RPI1, RPI2, RPI3, RPI4]
   note: natural substrates
   ids: KEGG R01056; MetaCyc RIB5PISOM-RXN; BRENDA BR237
8. D-xylulose 5-phosphate + D-erythrose 4-phosphate = D-fructose 6-phosphate + D-glyceraldehyde 3-phosphate
   enzyme: transketolase (EC 2.2.1.1) [Homo sapiens TKTL1, TKTL2, TKT; Mus musculus Tktl1, Tktl2, Tkt; Saccharomyces cerevisiae S288C TKL1, TKL2; Escherichia coli K-12 tktA, tktB; Arabidopsis thaliana TKL-1, TKL-2; Bacillus subtilis subsp. subtilis str. 168 tkt]; formaldehyde transketolase (EC 2.2.1.3)
   note: natural substrates
   ids: KEGG R01067,R01830; MetaCyc 2TRANSKETO-RXN; SABIO-RK 1337; BRENDA BS320170,BS320221,BS434641
9. D-ribulose 5-phosphate = D-xylulose 5-phosphate
   enzyme: ribulose-phosphate 3-epimerase (EC 5.1.3.1) [Homo sapiens RPEL1, RPE; Mus musculus Rpe; Saccharomyces cerevisiae S288C RPE1; Escherichia coli K-12 rpe; Arabidopsis thaliana RPE; Bacillus subtilis subsp. subtilis str. 168 rpe]; D-erythrulose 4-phosphate isomerase (EC 5.3.1.34)
   note: natural substrates
   ids: KEGG R01529; MetaCyc RIBULP3EPIM-RXN; SABIO-RK 62; BRENDA BR184
10. ATP + D-ribulose 5-phosphate = ADP + D-ribulose 1,5-bisphosphate
   enzyme: phosphoribulokinase (EC 2.7.1.19) [Escherichia coli K-12 prkB; Arabidopsis thaliana At1g32060]
   note: natural substrates
   ids: KEGG R01523; MetaCyc PHOSPHORIBULOKINASE-RXN; SABIO-RK 1692; BRENDA BR47758
Gene names in square brackets are Swiss-Prot proteins with that EC number.